LINC02125 (Homo sapiens): relations recorded in Comparative Toxicogenomics Database

LINC02125 is affected by silicon dioxide [PMID 34973136].